Pathway: L-leucine biosynthesis
Organism: Methylorubrum extorquens (strain PA1) (Methylobacterium extorquens)

Class: Amino-acid biosynthesis

Sub-pathway: L-leucine from 3-methyl-2-oxobutanoate
Step 2 of 4: 3-isopropylmalate dehydratase small subunit, gene leuD (Mext_0296), UniProt A9VZG4, EC 4.2.1.33
  (2R,3S)-3-isopropylmalate = (2S)-2-isopropylmalate [RHEA:32287]
  Function: Catalyzes the isomerization between 2-isopropylmalate and 3-isopropylmalate, via the formation of 2-isopropylmaleate.
  Evidence for the pathway: by sequence model
